2-hydroxyhexa-2,4-dienoate hydratase
Rhea reaction RHEA:32535

Enzyme classification: EC 4.2.1.132, 2-hydroxyhexa-2,4-dienoate hydratase
Equation: (2Z,4Z)-2-hydroxyhexa-2,4-dienoate + H2O = 4-hydroxy-2-oxohexanoate
Left side:
- (2Z,4Z)-2-hydroxyhexa-2,4-dienoate: CHEBI:63693; formula C6H7O3, charge -1; SMILES C/C=C\C=C(/O)C(=O)[O-]
- H2O [water]: CHEBI:15377; formula H2O, charge 0; SMILES O
Right side:
- 4-hydroxy-2-oxohexanoate: CHEBI:53800; formula C6H9O4, charge -1; SMILES CCC(O)CC(=O)C(=O)[O-]
Reaction SMILES (left to right): C/C=C\C=C(/O)C(=O)[O-].[H]O[H]>>CCC(O)CC(=O)C(=O)[O-]
Status: approved, chemically balanced.
Gene Ontology function: GO:0034856 2-hydroxyhexa-2,4-dienoate hydratase activity
Cross-references: MetaCyc RXN-12734; KEGG R09960

Enzymes curated in Swiss-Prot (1 proteins, 1 organisms):
- Comamonas testosteroni (Pseudomonas testosteroni): tesE, 2-hydroxyhexa-2,4-dienoate hydratase (Q83VZ5; experimental; PMID:16151114)

Literature: PMID:16151114
